Relations of Homo sapiens NUP214 in Comparative Toxicogenomics Database, through Pathway Commons
Gene-to-gene relations here were derived automatically, often by joining two papers through a shared chemical. They need not mean that one gene acts on the other.

NUP214 has its expression controlled by PPARA [PMID 19710929].
NUP214 has its state changed by OGA.
NUP214 is affected by 2,3,7,8-tetrachlorodibenzodioxine [PMID 14761676]; 3,3',5-triiodo-L-thyronine [PMID 14761676]; Copper [PMID 20971185]; Cuprizon [PMID 34122009]; Delta(9)-tetrahydrocannabinol [PMID 29691375]; FR900359 [PMID 37730182]; Flavonoids analog [PMID 15465739]; acrolein [PMID 32699268]; aflatoxin B1 [PMID 30157460]; alpha-pinene [PMID 32699268]; benzo[a]pyrene [PMID 27901495, 30157460]; benzo[a]pyrene diol epoxide I [PMID 19150397]; bisphenol A [PMID 37567409]; cadmium atom [PMID 35301059]; cadmium dichloride [PMID 24527689]; caffeine [PMID 35688186]; cannabidiol [PMID 34122009]; carbamazepine [PMID 25979313]; coumarin [PMID 35688186]; cyclosporin A [PMID 25562108]; dicrotophos [PMID 28302478]; doxorubicin [PMID 29803840]; enzyme inhibitor [PMID 23301498]; ivermectin [PMID 32959892]; lycopene [PMID 16886892].
NUP214 is affected by nickel atom [PMID 24768652, 25583101]; ozone [PMID 32699268]; paracetamol [PMID 22230336]; pirinixic acid [PMID 19710929]; polyphenol [PMID 15465739]; protein kinase inhibitor [PMID 28003376]; quercetin [PMID 35688186]; volatile organic compound [PMID 32699268].